# 3'-Deoxydihydrostreptomycin
KEGG compound C03755

Properties:
* Formula: C21H41N7O11
* Exact mass: 567.2864
* Mol weight: 567.5905

Cross-references:
* CAS: 26086-49-7
* PubChem: 6514
* NIKKAJI: J17.056I
